# TRIM74
Organism: Homo sapiens
Identifier: Q86UV6
Protein name: Tripartite motif-containing protein 74

Regulation collected from pathway and interaction resources:
1. BIRC6+RPS27A complex activates TRIM74 [SIGNOR; PMID 34199813]
2. BIRC6+UBA52 complex activates TRIM74 [SIGNOR; PMID 34199813]
3. BIRC6+UBB complex activates TRIM74 [SIGNOR; PMID 34199813]
4. BIRC6+UBC complex activates TRIM74 [SIGNOR; PMID 34199813]
5. RPS27A+UBE2A complex activates TRIM74 [SIGNOR; PMID 34199813]
6. RPS27A+UBE2B complex activates TRIM74 [SIGNOR; PMID 34199813]
7. RPS27A+UBE2C complex activates TRIM74 [SIGNOR; PMID 34199813]
8. RPS27A+UBE2D1 complex activates TRIM74 [SIGNOR; PMID 34199813]
9. RPS27A+UBE2D2 complex activates TRIM74 [SIGNOR; PMID 34199813]
10. RPS27A+UBE2D3 complex activates TRIM74 [SIGNOR; PMID 34199813]
11. RPS27A+UBE2D4 complex activates TRIM74 [SIGNOR; PMID 34199813]
12. RPS27A+UBE2E1 complex activates TRIM74 [SIGNOR; PMID 34199813]
13. RPS27A+UBE2E2 complex activates TRIM74 [SIGNOR; PMID 34199813]
14. RPS27A+UBE2E3 complex activates TRIM74 [SIGNOR; PMID 34199813]
15. RPS27A+UBE2G1 complex activates TRIM74 [SIGNOR; PMID 34199813]
16. RPS27A+UBE2G2 complex activates TRIM74 [SIGNOR; PMID 34199813]
17. RPS27A+UBE2H complex activates TRIM74 [SIGNOR; PMID 34199813]
18. RPS27A+UBE2I complex activates TRIM74 [SIGNOR; PMID 34199813]
19. RPS27A+UBE2J1 complex activates TRIM74 [SIGNOR; PMID 34199813]
20. RPS27A+UBE2J2 complex activates TRIM74 [SIGNOR; PMID 34199813]
21. RPS27A+UBE2K complex activates TRIM74 [SIGNOR; PMID 34199813]
22. RPS27A+UBE2L3 complex activates TRIM74 [SIGNOR; PMID 34199813]
23. RPS27A+UBE2L5 complex activates TRIM74 [SIGNOR; PMID 34199813]
24. RPS27A+UBE2L6 complex activates TRIM74 [SIGNOR; PMID 34199813]
25. RPS27A+UBE2M complex activates TRIM74 [SIGNOR; PMID 34199813]
26. RPS27A+UBE2N complex activates TRIM74 [SIGNOR; PMID 34199813]
27. RPS27A+UBE2NL complex activates TRIM74 [SIGNOR; PMID 34199813]
28. RPS27A+UBE2Q1 complex activates TRIM74 [SIGNOR; PMID 34199813]
29. RPS27A+UBE2Q2 complex activates TRIM74 [SIGNOR; PMID 34199813]
30. RPS27A+UBE2R2 complex activates TRIM74 [SIGNOR; PMID 34199813]
31. RPS27A+UBE2S complex activates TRIM74 [SIGNOR; PMID 34199813]
32. RPS27A+UBE2T complex activates TRIM74 [SIGNOR; PMID 34199813]
33. RPS27A+UBE2U complex activates TRIM74 [SIGNOR; PMID 34199813]
34. RPS27A+UBE2V1 complex activates TRIM74 [SIGNOR; PMID 34199813]
35. RPS27A+UBE2V2 complex activates TRIM74 [SIGNOR; PMID 34199813]
36. RPS27A+UBE2W complex activates TRIM74 [SIGNOR; PMID 34199813]
37. RPS27A+UBE2Z complex activates TRIM74 [SIGNOR; PMID 34199813]
38. UBA52+UBE2A complex activates TRIM74 [SIGNOR; PMID 34199813]
39. UBA52+UBE2B complex activates TRIM74 [SIGNOR; PMID 34199813]
40. UBA52+UBE2C complex activates TRIM74 [SIGNOR; PMID 34199813]
41. UBA52+UBE2D1 complex activates TRIM74 [SIGNOR; PMID 34199813]
42. UBA52+UBE2D2 complex activates TRIM74 [SIGNOR; PMID 34199813]
43. UBA52+UBE2D3 complex activates TRIM74 [SIGNOR; PMID 34199813]
44. UBA52+UBE2D4 complex activates TRIM74 [SIGNOR; PMID 34199813]
45. UBA52+UBE2E1 complex activates TRIM74 [SIGNOR; PMID 34199813]
46. UBA52+UBE2E2 complex activates TRIM74 [SIGNOR; PMID 34199813]
47. UBA52+UBE2E3 complex activates TRIM74 [SIGNOR; PMID 34199813]
48. UBA52+UBE2G1 complex activates TRIM74 [SIGNOR; PMID 34199813]
49. UBA52+UBE2G2 complex activates TRIM74 [SIGNOR; PMID 34199813]
50. UBA52+UBE2H complex activates TRIM74 [SIGNOR; PMID 34199813]
51. UBA52+UBE2I complex activates TRIM74 [SIGNOR; PMID 34199813]
52. UBA52+UBE2J1 complex activates TRIM74 [SIGNOR; PMID 34199813]
53. UBA52+UBE2J2 complex activates TRIM74 [SIGNOR; PMID 34199813]
54. UBA52+UBE2K complex activates TRIM74 [SIGNOR; PMID 34199813]
55. UBA52+UBE2L3 complex activates TRIM74 [SIGNOR; PMID 34199813]
56. UBA52+UBE2L5 complex activates TRIM74 [SIGNOR; PMID 34199813]
57. UBA52+UBE2L6 complex activates TRIM74 [SIGNOR; PMID 34199813]
58. UBA52+UBE2M complex activates TRIM74 [SIGNOR; PMID 34199813]
59. UBA52+UBE2N complex activates TRIM74 [SIGNOR; PMID 34199813]
60. UBA52+UBE2NL complex activates TRIM74 [SIGNOR; PMID 34199813]
61. UBA52+UBE2Q1 complex activates TRIM74 [SIGNOR; PMID 34199813]
62. UBA52+UBE2Q2 complex activates TRIM74 [SIGNOR; PMID 34199813]
63. UBA52+UBE2R2 complex activates TRIM74 [SIGNOR; PMID 34199813]
64. UBA52+UBE2S complex activates TRIM74 [SIGNOR; PMID 34199813]
65. UBA52+UBE2T complex activates TRIM74 [SIGNOR; PMID 34199813]
66. UBA52+UBE2U complex activates TRIM74 [SIGNOR; PMID 34199813]
67. UBA52+UBE2V1 complex activates TRIM74 [SIGNOR; PMID 34199813]
68. UBA52+UBE2V2 complex activates TRIM74 [SIGNOR; PMID 34199813]
69. UBA52+UBE2W complex activates TRIM74 [SIGNOR; PMID 34199813]
70. UBA52+UBE2Z complex activates TRIM74 [SIGNOR; PMID 34199813]
71. UBB+UBE2A complex activates TRIM74 [SIGNOR; PMID 34199813]
72. UBB+UBE2B complex activates TRIM74 [SIGNOR; PMID 34199813]
73. UBB+UBE2C complex activates TRIM74 [SIGNOR; PMID 34199813]
74. UBB+UBE2D1 complex activates TRIM74 [SIGNOR; PMID 34199813]
75. UBB+UBE2D2 complex activates TRIM74 [SIGNOR; PMID 34199813]
76. UBB+UBE2D3 complex activates TRIM74 [SIGNOR; PMID 34199813]
77. UBB+UBE2D4 complex activates TRIM74 [SIGNOR; PMID 34199813]
78. UBB+UBE2E1 complex activates TRIM74 [SIGNOR; PMID 34199813]
79. UBB+UBE2E2 complex activates TRIM74 [SIGNOR; PMID 34199813]
80. UBB+UBE2E3 complex activates TRIM74 [SIGNOR; PMID 34199813]
81. UBB+UBE2G1 complex activates TRIM74 [SIGNOR; PMID 34199813]
82. UBB+UBE2G2 complex activates TRIM74 [SIGNOR; PMID 34199813]
83. UBB+UBE2H complex activates TRIM74 [SIGNOR; PMID 34199813]
84. UBB+UBE2I complex activates TRIM74 [SIGNOR; PMID 34199813]
85. UBB+UBE2J1 complex activates TRIM74 [SIGNOR; PMID 34199813]
86. UBB+UBE2J2 complex activates TRIM74 [SIGNOR; PMID 34199813]
87. UBB+UBE2K complex activates TRIM74 [SIGNOR; PMID 34199813]
88. UBB+UBE2L3 complex activates TRIM74 [SIGNOR; PMID 34199813]
89. UBB+UBE2L5 complex activates TRIM74 [SIGNOR; PMID 34199813]
90. UBB+UBE2L6 complex activates TRIM74 [SIGNOR; PMID 34199813]
91. UBB+UBE2M complex activates TRIM74 [SIGNOR; PMID 34199813]
92. UBB+UBE2N complex activates TRIM74 [SIGNOR; PMID 34199813]
93. UBB+UBE2NL complex activates TRIM74 [SIGNOR; PMID 34199813]
94. UBB+UBE2Q1 complex activates TRIM74 [SIGNOR; PMID 34199813]
95. UBB+UBE2Q2 complex activates TRIM74 [SIGNOR; PMID 34199813]
96. UBB+UBE2R2 complex activates TRIM74 [SIGNOR; PMID 34199813]
97. UBB+UBE2S complex activates TRIM74 [SIGNOR; PMID 34199813]
98. UBB+UBE2T complex activates TRIM74 [SIGNOR; PMID 34199813]
99. UBB+UBE2U complex activates TRIM74 [SIGNOR; PMID 34199813]
100. UBB+UBE2V1 complex activates TRIM74 [SIGNOR; PMID 34199813]
101. UBB+UBE2V2 complex activates TRIM74 [SIGNOR; PMID 34199813]
102. UBB+UBE2W complex activates TRIM74 [SIGNOR; PMID 34199813]
103. UBB+UBE2Z complex activates TRIM74 [SIGNOR; PMID 34199813]
104. UBC+UBE2A complex activates TRIM74 [SIGNOR; PMID 34199813]
105. UBC+UBE2B complex activates TRIM74 [SIGNOR; PMID 34199813]
106. UBC+UBE2C complex activates TRIM74 [SIGNOR; PMID 34199813]
107. UBC+UBE2D1 complex activates TRIM74 [SIGNOR; PMID 34199813]
108. UBC+UBE2D2 complex activates TRIM74 [SIGNOR; PMID 34199813]
109. UBC+UBE2D3 complex activates TRIM74 [SIGNOR; PMID 34199813]
110. UBC+UBE2D4 complex activates TRIM74 [SIGNOR; PMID 34199813]
111. UBC+UBE2E1 complex activates TRIM74 [SIGNOR; PMID 34199813]
112. UBC+UBE2E2 complex activates TRIM74 [SIGNOR; PMID 34199813]
113. UBC+UBE2E3 complex activates TRIM74 [SIGNOR; PMID 34199813]
114. UBC+UBE2G1 complex activates TRIM74 [SIGNOR; PMID 34199813]
115. UBC+UBE2G2 complex activates TRIM74 [SIGNOR; PMID 34199813]
116. UBC+UBE2H complex activates TRIM74 [SIGNOR; PMID 34199813]
117. UBC+UBE2I complex activates TRIM74 [SIGNOR; PMID 34199813]
118. UBC+UBE2J1 complex activates TRIM74 [SIGNOR; PMID 34199813]
119. UBC+UBE2J2 complex activates TRIM74 [SIGNOR; PMID 34199813]
120. UBC+UBE2K complex activates TRIM74 [SIGNOR; PMID 34199813]
121. UBC+UBE2L3 complex activates TRIM74 [SIGNOR; PMID 34199813]
122. UBC+UBE2L5 complex activates TRIM74 [SIGNOR; PMID 34199813]
123. UBC+UBE2L6 complex activates TRIM74 [SIGNOR; PMID 34199813]
124. UBC+UBE2M complex activates TRIM74 [SIGNOR; PMID 34199813]
125. UBC+UBE2N complex activates TRIM74 [SIGNOR; PMID 34199813]
126. UBC+UBE2NL complex activates TRIM74 [SIGNOR; PMID 34199813]
127. UBC+UBE2Q1 complex activates TRIM74 [SIGNOR; PMID 34199813]
128. UBC+UBE2Q2 complex activates TRIM74 [SIGNOR; PMID 34199813]
129. UBC+UBE2R2 complex activates TRIM74 [SIGNOR; PMID 34199813]
130. UBC+UBE2S complex activates TRIM74 [SIGNOR; PMID 34199813]
131. UBC+UBE2T complex activates TRIM74 [SIGNOR; PMID 34199813]
132. UBC+UBE2U complex activates TRIM74 [SIGNOR; PMID 34199813]
133. UBC+UBE2V1 complex activates TRIM74 [SIGNOR; PMID 34199813]
134. UBC+UBE2V2 complex activates TRIM74 [SIGNOR; PMID 34199813]
135. UBC+UBE2W complex activates TRIM74 [SIGNOR; PMID 34199813]
136. UBC+UBE2Z complex activates TRIM74 [SIGNOR; PMID 34199813]

Intercellular roles and location: intracellular